NOVA1-DT (Homo sapiens): relations recorded in Comparative Toxicogenomics Database

NOVA1-DT is affected by aflatoxin B1 [PMID 30157460].